crc regulon
Pseudomonas aeruginosa PAO1, Abasy Atlas

Regulator gene: PA5332, catabolite repression control protein

Activated targets (3):
- PA5530, MFS dicarboxylate transporter: strong evidence
- nirS (PA0519), nitrite reductase: strong evidence
- PA2486, hypothetical protein: strong evidence

Repressed targets (11):
- rpoS (PA3622), RNA polymerase sigma factor RpoS: strong evidence
- PA1182, transcriptional regulator: strong evidence
- prpC (PA0795), methylcitrate synthase: strong evidence
- cpdA (PA4969), cAMP phosphodiesterase: strong evidence
- ptrB (PA0612), repressor PtrB: strong evidence
- gltR (PA3192), two-component response regulator GltR: strong evidence
- PA0886, C4-dicarboxylate transporter: strong evidence
- PA0885, C4-dicarboxylate transporter: strong evidence
- PA0884, C4-dicarboxylate-binding protein: strong evidence
- acsA1 (PA0887), acetyl-CoA synthetase: strong evidence
- fimL (PA1822), hypothetical protein: strong evidence
